Pathway figure: Model depicting PD-L1 regulation and mechanism of immune tolerance in DLBCL
Paper: B-cell receptor–mediated NFATc1 activation induces IL-10/STAT3/PD-L1 signaling in diffuse large B-cell lymphoma. Li Li, et al. Blood. 2018 Oct 25;132(17):1805-1817. PMC6634963, F6

Caption: Model depicting PD-L1 regulation and mechanism of immune tolerance in DLBCL. In PD-L1+ B-cell lymphoma cells, BCR-mediated NFATc1 activation upregulates IL-10 chemokine expression. Released IL-10 activates the JAK2/STAT3 pathway, leading to STAT3-induced PD-L1 expression. IL-10 antagonist antibody abrogates IL-10/STAT3 signaling and PD-L1 protein expression. BCR pathway inhibition by BTK inhibitors (ibrutinib, acalabrutinib, and BGB-3111) blocks NFATc1 and STAT3 activation, resulting in inhibition of IL-10 and PD-L1 expression. Downregulation of IL-10/PD-L1 signaling could potentially release the immune tolerance brake, allowing anergic T cells to become activated CD8+ cytotoxic T cells and target and destroy tumor cells. This immune tolerance mechanism also could be controlled and regulated by the tumor microenvironment via tumor-associated macrophages that are recruited by the tumor cells through CCL3 and CXCL10 chemokines.
